A lipid-related gene of Saccharomyces cerevisiae S288c (LIPID MAPS Proteome Database).

Subcellular Location: Membrane; Multi-pass membrane protein.
Reactome pathways: SLC-mediated transmembrane transport; Transmembrane transport of small molecules; Transport of vitamins, nucleosides, and related molecules
GO function: acetyl-CoA transporter activity (IEA)
GO component: integral component of membrane (IEA)
Domains: Acetyl-coenzyme A transporter 1

Name of this entry: YBR220C, hypothetical protein (Saccharomyces cerevisiae S288c).